Vasculature, corolla
Nicotiana attenuata, GreenCells

Tissue: corolla

Markers from single-cell data (lncRNA) (2):
- Nattenuata_ENSRNA049997053_T1
- Nattenuata_ENSRNA050025876_T1
